An enzyme

Name of this enzyme: Transferred to 7.4.2.8
EC 3.6.3.50
Class: Hydrolases > Acting on acid anhydrides > Acting on acid anhydrides to catalyse transmembrane movement of substances

[Comment]
Transferred entry: protein-secreting ATPase. Now EC 7.4.2.8, protein-secreting ATPase

[History]
EC 3.6.3.50 created 2000, deleted 2018
